Curated chemical-gene interactions, Comparative Toxicogenomics Database
Organism: Rattus norvegicus

The compound results in increased expression of mRNA:
- Ccl3, Ccl5, Il1a, Il1b, Tnf (PMID 19265712)
- Cyp1a1, Cyp1a2 (PMID 15603920)
- Nqo1, Ugt1a7c (PMID 22846377)
- Hmox1 (PMID 19386027)
- UGT1A6 (PMID 15336321)

The compound results in increased secretion of protein:
- Ccl3, Ccl5, Il1a, Il1b, Tnf (PMID 19265712)

The compound results in increased activity of protein:
- Cyp1a1, Cyp1a2 (PMID 15603920)
- Casp3 (PMID 16310883)
- Sod2 (PMID 19265712)

The compound results in increased phosphorylation of protein:
- Mapk1, Mapk3 (PMID 11880281)
- Egfr (PMID 15843167)
- Mapk8 (PMID 16310883)

The compound results in decreased expression of protein:
- Gucy1a1, Gucy1b1 (PMID 17339839)
- Bcl2 (PMID 19265712)

The compound results in increased cleavage of protein:
- Casp3, Casp6, Casp9 (PMID 16310883)

The compound results in decreased activity of protein:
- Cat (PMID 30536483)
- Nos3 (PMID 11551532)

The compound affects the localization of protein:
- Bax (PMID 15961378)

The compound results in decreased expression of mRNA:
- Bcl2 (PMID 19265712)

The compound results in decreased expression of mRNA alternative form:
- Ggt1 (PMID 12030384)

The compound results in increased oxidation of protein:
- Prkg1 (PMID 31116951)

The compound results in increased activity of promoter:
- UGT1A6 (PMID 15336321)

Interactions in context:
- ATG5 mRNA affects the susceptibility to the compound (PMID 20578144)
- Acetaminophen inhibits the reaction [the compound results in decreased expression of BCL2 mRNA] (PMID 19265712)
- Acetaminophen inhibits the reaction [the compound results in decreased expression of BCL2 protein] (PMID 19265712)
- Buthionine Sulfoximine promotes the reaction [the compound results in increased activity of CASP3 protein] (PMID 16310883)
- pyrazolanthrone inhibits the reaction [the compound results in increased cleavage of CASP3 protein] (PMID 16310883)
- U 0126 promotes the reaction [the compound results in increased activity of CASP3 protein] (PMID 16310883)
- pyrazolanthrone inhibits the reaction [the compound results in increased activity of CASP6 protein] (PMID 16310883)
- pyrazolanthrone inhibits the reaction [the compound results in increased cleavage of CASP6 protein] (PMID 16310883)
- pyrazolanthrone inhibits the reaction [the compound results in increased cleavage of CASP9 protein] (PMID 16310883)
- Acetaminophen inhibits the reaction [the compound results in increased expression of CCL3 mRNA] (PMID 19265712)
- Acetaminophen inhibits the reaction [the compound results in increased secretion of CCL3 protein] (PMID 19265712)
- Acetaminophen inhibits the reaction [the compound results in increased expression of CCL5 mRNA] (PMID 19265712)
- Acetaminophen inhibits the reaction [the compound results in increased secretion of CCL5 protein] (PMID 19265712)
- the compound inhibits the reaction [Tetrachlorodibenzodioxin results in increased activity of CYP1A1 protein] (PMID 18493746)
- the compound inhibits the reaction [Tetrachlorodibenzodioxin results in increased activity of CYP1A2 protein] (PMID 18493746)
- the compound inhibits the reaction [Ethyl Biscoumacetate results in decreased expression of F10 protein] (PMID 6768192)
- the compound results in decreased expression of and results in decreased secretion of FSHB protein (PMID 30536483)
- Acetylcysteine inhibits the reaction [the compound results in increased activity of GGT1 protein] (PMID 12030384)
- the compound results in increased expression of and results in increased activity of GGT1 protein (PMID 12030384)
- the compound inhibits the reaction [carbobenzoxy-leucyl-leucyl-leucine results in increased expression of HIF1A protein] (PMID 12595275)
- the compound inhibits the reaction [cobaltous chloride results in increased expression of HIF1A protein] (PMID 12595275)
- the compound inhibits the reaction [Oxygen deficiency results in increased expression of HIF1A protein] (PMID 12595275)
- Acetaminophen inhibits the reaction [the compound results in increased expression of IL1A mRNA] (PMID 19265712)
- Acetaminophen inhibits the reaction [the compound results in increased secretion of IL1A protein] (PMID 19265712)
- Acetaminophen inhibits the reaction [the compound results in increased expression of IL1B mRNA] (PMID 19265712)
- Acetaminophen inhibits the reaction [the compound results in increased secretion of IL1B protein] (PMID 19265712)
- the compound results in decreased expression of and results in decreased secretion of LHB protein (PMID 30536483)
- Mn(III) 5,10,15,20-tetrakis(N-methylpyridinium-2-yl)porphyrin inhibits the reaction [the compound results in increased phosphorylation of MAPK1 protein] (PMID 11880281)
- U 0126 inhibits the reaction [the compound results in increased phosphorylation of MAPK1 protein] (PMID 16310883)
- the compound results in increased phosphorylation of and results in increased activity of MAPK10 protein (PMID 19386027)
- Mn(III) 5,10,15,20-tetrakis(N-methylpyridinium-2-yl)porphyrin inhibits the reaction [the compound results in increased phosphorylation of MAPK3 protein] (PMID 11880281)
- U 0126 inhibits the reaction [the compound results in increased phosphorylation of MAPK3 protein] (PMID 16310883)
- the compound results in increased phosphorylation of and results in increased activity of MAPK8 protein (PMID 19386027)
- Dicumarol inhibits the reaction [NQO1 protein inhibits the reaction [the compound results in increased chemical synthesis of Hydrogen Peroxide]] (PMID 27558805)
- NADP promotes the reaction [NQO1 protein results in increased reduction of the compound] (PMID 27558805)
- NAD promotes the reaction [NQO1 protein results in increased reduction of the compound] (PMID 27558805)
- NQO1 protein inhibits the reaction [the compound results in increased chemical synthesis of Hydrogen Peroxide] (PMID 27558805)
- NADP promotes the reaction [POR protein results in increased reduction of the compound] (PMID 27558805)
- POR protein promotes the reaction [the compound results in increased chemical synthesis of Hydrogen Peroxide] (PMID 27558805)
- Resveratrol promotes the reaction [the compound results in increased oxidation of PRKG1 protein] (PMID 31116951)
- Acetaminophen inhibits the reaction [the compound results in increased activity of SOD2 protein] (PMID 19265712)
- Acetaminophen inhibits the reaction [the compound results in increased expression of TNF mRNA] (PMID 19265712)
- Acetaminophen inhibits the reaction [the compound results in increased secretion of TNF protein] (PMID 19265712)
- Acetylcysteine inhibits the reaction [the compound results in increased activity of UGT1A6 promoter] (PMID 15336321)

Effects on cell and tissue processes:
- Quercetin inhibits the reaction [the compound results in increased apoptotic DNA fragmentation], in Myoblasts, Cardiac, Cell Line (PMID 14505808)
- the compound results in increased apoptotic DNA fragmentation, in Myoblasts, Cardiac, Cell Line (PMID 14505808)
- benzoylcarbonyl-aspartyl-glutamyl-valyl-aspartyl-fluoromethyl ketone inhibits the reaction [the compound results in increased apoptotic process], in Cells, Cultured, Hepatocytes (PMID 16310883)
- benzyloxycarbonyl-leucyl-glutamyl-histidyl-aspartic acid fluoromethyl ketone inhibits the reaction [the compound results in increased apoptotic process], in Cells, Cultured, Hepatocytes (PMID 16310883)
- pyrazolanthrone inhibits the reaction [the compound results in increased apoptotic process], in Cells, Cultured, Hepatocytes (PMID 16310883)
- the compound results in increased apoptotic process, in Cells, Cultured, Hepatocytes (PMID 16310883)
- Quercetin inhibits the reaction [the compound results in decreased cell population proliferation], in Myoblasts, Cardiac, Cell Line (PMID 14505808)
- the compound results in decreased cell population proliferation, in Myoblasts, Cardiac, Cell Line (PMID 14505808)
- the compound results in decreased cell redox homeostasis, in Myoblasts, Cardiac, Cell Line (PMID 31445075)
- [the compound results in decreased cell redox homeostasis] which results in increased abundance of Hydrogen Peroxide, in Myoblasts, Cardiac, Cell Line (PMID 31445075)
- the compound affects cholesterol metabolic process, in Serum (PMID 30536483)
- the compound affects cholesterol metabolic process, in Testis (PMID 30536483)
- [the compound affects cholesterol metabolic process] which results in decreased abundance of Cholesterol, in Serum (PMID 30536483)
- [the compound affects cholesterol metabolic process] which results in decreased abundance of Cholesterol, in Testis (PMID 30536483)
- the compound results in increased glutathione metabolic process, in Testis (PMID 30536483)
- [the compound results in increased glutathione metabolic process] which results in decreased abundance of Glutathione, in Testis (PMID 30536483)
- the compound results in increased lipid oxidation, in Testis (PMID 30536483)
- [the compound results in increased lipid oxidation] which results in increased abundance of Malondialdehyde, in Testis (PMID 30536483)
- the compound results in increased MAPK cascade, in Cells, Cultured, Hepatocytes (PMID 16310883)
- Cysteine inhibits the reaction [the compound results in increased membrane lipid catabolic process], in Myocytes, Cardiac, Cells, Cultured (PMID 7966357)
- Dithiothreitol inhibits the reaction [the compound results in increased membrane lipid catabolic process], in Myocytes, Cardiac, Cells, Cultured (PMID 7966357)
- the compound results in increased membrane lipid catabolic process, in Myocytes, Cardiac, Cells, Cultured (PMID 7966357)
- the compound results in increased negative regulation of cell population proliferation, in Kidney, Epithelial Cells, Cell Line (PMID 32522578)
- the compound results in increased negative regulation of superoxide dismutase activity, in Testis (PMID 30536483)
- the compound results in increased negative regulation of testosterone secretion, in Serum (PMID 30536483)
- Acetylcysteine inhibits the reaction [the compound results in increased positive regulation of cell death], in Insulin-Secreting Cells, Cell Line, Tumor (PMID 27558805)
- NQO1 protein inhibits the reaction [the compound results in increased positive regulation of cell death], in Insulin-Secreting Cells, Cell Line, Tumor (PMID 27558805)
- POR protein promotes the reaction [the compound results in increased positive regulation of cell death], in Insulin-Secreting Cells, Cell Line, Tumor (PMID 27558805)
- the compound deficiency results in increased positive regulation of cell death, in PC12 Cells (PMID 28751209)
- the compound results in increased positive regulation of cell death, in Insulin-Secreting Cells, Cell Line, Tumor (PMID 27558805)
- Dicumarol promotes the reaction [the compound results in increased positive regulation of hydrogen peroxide biosynthetic process], in Insulin-Secreting Cells, Cell Line, Tumor (PMID 27558805)
- Glucose promotes the reaction [the compound results in increased positive regulation of hydrogen peroxide biosynthetic process], in Insulin-Secreting Cells, Cell Line, Tumor (PMID 27558805)
- the compound results in increased positive regulation of hydrogen peroxide biosynthetic process, in Insulin-Secreting Cells, Cell Line, Tumor (PMID 27558805)
- the compound results in increased positive regulation of reactive oxygen species biosynthetic process, in Kidney, Epithelial Cells, Cell Line (PMID 32522578)
- the compound affects protein catabolic process, in Liver, Epithelial Cells, Cell Line (PMID 7836468)
- the compound results in increased reactive oxygen species metabolic process, in Insulin-Secreting Cells, Cell Line, Tumor (PMID 35563431)
- [the compound results in increased reactive oxygen species metabolic process] which results in increased abundance of Reactive Oxygen Species, in Insulin-Secreting Cells, Cell Line, Tumor (PMID 35563431)
- the compound results in increased response to oxidative stress, in Myocytes, Cardiac, Cells, Cultured (PMID 7966357)

Compound: Vitamin K 3 (MeSH D024483)
